Organism: Arabidopsis thaliana
Source: ATRM (Arabidopsis Transcriptional Regulatory Map)

Repressed targets (1):
- PHO1 (AT3G23430), phosphate 1: PMID 19934380

Regulon: WRKY42 regulon
Regulator gene: AT4G04450, WRKY family transcription factor
